Published model iJS747: Pyruvate metabolism
Organism: Geobacter sulfurreducens PCA
3 reactions and 5 genes.
The model file names no subsystems; reactions are grouped by the subsystem or pathway that their identifiers have in BiGG, VMH, KEGG or MetaCyc, so a group may be only a fragment of its pathway.

1. acetate kinase (ACKr), EC 2.7.2.1, 2.7.2.15
   ac + atp <=> actp + adp  (cytoplasm)
   Genes: GSU2707 or GSU3448

2. phosphotransacetylase (PTAr), EC 2.3.1.8
   accoa + pi <=> actp + coa  (cytoplasm)
   Genes: GSU2706

3. Formate C-acetyltransferase (PFL), EC 2.3.1.54
   coa + pyr <=> accoa + for  (cytoplasm)
   Genes: GSU2102 and GSU2101

Genes: GSU2707, GSU3448, GSU2102, GSU2101, GSU2706